Research progress on exosomes/microRNAs in the treatment of diabetic retinopathy
Research progress on exosomes/microRNAs in the treatment of diabetic retinopathy. Si-ru Niu, et al. Front Endocrinol (Lausanne). 2022;13:935244. PMC9395612, F1

Effects of exosomes on diabetic retinopathy-related cells. High-glucose environment and hypoxia alter circulating exosomes and play a key role in DR development. Therefore, stem cell exosomes may be an effective treatment for DR. Hypoxia-induced increased secretion of hypoxia-inducible factors can lead to endothelial dysfunction (ED) and promote endothelial cell permeability in vitro. Hypoxia also leads to changes in circulating exosomes (such as miR-1260b), resulting in the proliferation of vascular smooth muscle cells. A high-glucose microenvironment also leads to a greater generation of reactive oxygen species (ROS) and the build-up of advanced glycation or lipid oxidation end products (AGE or ALE), which in turn leads to inflammatory increased cytokines (TNF-α, the secretion of IL-6) and thus to inflammation and exacerbates the harm of DR. PRP-Exos participate in early DR formation via mediating hyperglycemia-induced retinal endothelial damage by upregulating the TLR4 signaling pathway.

Automatic matches of the figure's words to Homo sapiens gene names (unchecked): MIR1260B, TLR4, RELA, SYT1, GORASP1, WNK1, NOTCH3
